Candidate Homo sapiens genes, from OCR of the figure and alias matching: TLR4, NFKB1, TNF, IL1A, IL1B, IRF6, TGFB1, TGFB2, TGFB3

Caption: Bidirectional regulation of the gut-lung axis via metabolic signals and immune cell communication in PF. The figure illustrates three core mechanistic pathways linking gut dysbiosis to lung fibrosis. (1) Protective pathway: A healthy gut microbiota produces beneficial metabolites, including SCFAs and indole compounds. These enter the circulation (blood functions solely as a transport carrier) and systemically inhibit pulmonary fibroblast activation, reduce TGF-β production, and promote regulatory T cell differentiation, thereby counteracting fibrosis. (2) Pathogenic pathway: Gut dysbiosis disrupts intestinal epithelial integrity, enabling translocation of LPS, TMAO, and secondary bile acids into the bloodstream. These pathogenic metabolites reach the pulmonary vasculature, where LPS activates TLR4 on endothelial cells and alveolar macrophages, triggering NF-κB signaling and the release of pro-inflammatory cytokines (TNF-α, IL-1β), which exacerbate alveolar damage and fibroblast activation. (3) Fibrosis-induced hypoxia and systemic inflammation damage the intestinal barrier and exacerbate gut dysbiosis, establishing a vicious bi-directional cycle
Paper: Bridging the gaps: the gut-lung axis and microbial metabolites in the pathogenesis and treatment of pulmonary fibrosis. Yingxu Wu, et al. Front Med (Lausanne). 2026 Apr 30;13(NA). PMC13171836, F2
Pathway figure: Bidirectional regulation of the gut-lung axis via metabolic signals and immune cell communication in PF
